RHEA:43996: a 3-methyl fatty acyl-CoA + 2-oxoglutarate + O2 = a 2-hydroxy-3-methyl fatty acyl-CoA + succinate + CO2

Left side:
- a 3-methyl fatty acyl-CoA [3-methyl fatty acyl-CoA(4−)]: CHEBI:83968; formula C25H37N7O17P3SR, charge -4; SMILES *C(C)CC(=O)SCCNC(=O)CCNC(=O)[C@H](O)C(C)(C)COP(=O)([O-])OP(=O)([O-])OC[C@H]1O[C@@H](n2cnc3c(N)ncnc32)[C@H](O)[C@@H]1OP(=O)([O-])[O-]
- 2-oxoglutarate [2-oxoglutarate(2−)]: CHEBI:16810; formula C5H4O5, charge -2; SMILES O=C([O-])CCC(=O)C(=O)[O-]
- O2 [dioxygen]: CHEBI:15379; formula O2, charge 0; SMILES O=O
Right side:
- a 2-hydroxy-3-methyl fatty acyl-CoA [2-hydroxy-3-methylacyl-CoA(4−)]: CHEBI:58783; formula C25H37N7O18P3SR, charge -4; SMILES [1*]C(C)C(O)C(=O)SCCNC(=O)CCNC(=O)[C@H](O)C(C)(C)COP(=O)([O-])OP(=O)([O-])OC[C@H]1O[C@@H](n2cnc3c(N)ncnc32)[C@H](O)[C@@H]1OP(=O)([O-])[O-]
- succinate [succinate(2−)]: CHEBI:30031; formula C4H4O4, charge -2; SMILES O=C([O-])CCC(=O)[O-]
- CO2 [carbon dioxide]: CHEBI:16526; formula CO2, charge 0; SMILES O=C=O
Reaction SMILES (left to right): *C(C)CC(=O)SCCNC(=O)CCNC(=O)[C@H](O)C(C)(C)COP(=O)([O-])OP(=O)([O-])OC[C@H]1O[C@@H](N2C=NC3=C2N=CN=C3N)[C@H](O)[C@@H]1OP(=O)([O-])[O-].O=C([O-])CCC(=O)C(=O)[O-].O=O>>[1*]C(C)C(O)C(=O)SCCNC(=O)CCNC(=O)[C@H](O)C(C)(C)COP(=O)([O-])OP(=O)([O-])OC[C@H]1O[C@@H](N2C=NC3=C2N=CN=C3N)[C@H](O)[C@@H]1OP(=O)([O-])[O-].O=C([O-])CCC(=O)[O-].O=C=O
Status: approved, chemically balanced.
General form of 6 reaction(s):
- phytanoyl-CoA + 2-oxoglutarate + O2 = 2-hydroxyphytanoyl-CoA + succinate + CO2 (RHEA:16065)
- 3-methylhexadecanoyl-CoA + 2-oxoglutarate + O2 = 2-hydroxy-3-methylhexadecanoyl-CoA + succinate + CO2 (RHEA:44000)
- 3-methylbutanoyl-CoA + 2-oxoglutarate + O2 = 2-hydroxy-3-methylbutanoyl-CoA + succinate + CO2 (RHEA:54612)
- 3-methylnonanoyl-CoA + 2-oxoglutarate + O2 = 2-hydroxy-3-methylnonanoyl-CoA + succinate + CO2 (RHEA:55180)
- 3-methylundecanoyl-CoA + 2-oxoglutarate + O2 = 2-hydroxy-3-methylundecanoyl-CoA + succinate + CO2 (RHEA:55184)
- 3-methyldodecanoyl-CoA + 2-oxoglutarate + O2 = 2-hydroxy-3-methyldodecanoyl-CoA + succinate + CO2 (RHEA:55192)

Literature: PMID:12923223, PMID:10744784
